# Goitrin
KEGG compound C16817

## Properties
* Formula: C5H7NOS
* Exact mass: 129.0248
* Mol weight: 129.1802

## Cross-references
* CAS: 500-12-9
* PubChem: 96023341
* ChEBI: 80751
* NIKKAJI: J21.392F
